glycine cleavage

Organism: Escherichia coli K-12 MG1655
Source: EcoCyc 27.1

Identifier: GLYCLEAV-PWY
Synonyms: glycine cleavage system; glycine decarboxylase complex; gcv system; glycine cleavage complex
Pathway class: Glycine Degradation
Evidence: experimental

Summary:
The glycine cleavage complex is composed of four different proteins: P-protein (glycine dehydrogenase), EC 1.4.4.2; T-protein (aminomethyltransferase), EC 2.1.2.10; L-protein (lipoamide dehydrogenase), EC 1.8.1.4; and H-protein (H-protein-(lipoyl)lysine), a non-enzyme which contains a lipoyl group that interacts successively with the three other components of the complex during the enzymatic reactions. The L-protein (also known as the E3 component) also participates in the pyruvate decarboxylation to acetyl CoA I and the 2-oxoglutarate decarboxylation to succinyl-CoA multienzyme systems. The components of this pathway form the glycine cleavage system.

This reaction is summarized by the reaction glycine + a tetrahydrofolate-glutamate + NAD+ => a 5,10-methylene-tetrahydrofolate + ammonium + CO2 + NADH.

The reactions of the glycine cleavage complex are reversible.

Reactions in order:
1. a [glycine-cleavage complex H protein] N6-dihydrolipoyl-L-lysine + NAD+ <=> a [glycine-cleavage complex H protein] N6-lipoyl-L-lysine + NADH + H+ (EC 1.8.1.4; RXN-8629)
   enzyme: H-Gcv-protein-(dihydrolipoyl)lysine:NAD+ oxidoreductase, encoded by lpd (b0116); evidence: experimental, PMID 2211531
   follows step 3
2. glycine + a [glycine-cleavage complex H protein] N6-lipoyl-L-lysine + H+ <=> a [glycine-cleavage complex H protein] N6-aminomethyldihydrolipoyl-L-lysine + CO2 (EC 1.4.4.2; GCVP-RXN)
   enzyme: glycine decarboxylase, encoded by gcvP (b2903); cofactors: pyridoxal 5'-phosphate; inhibited by pyridoxine 5'-phosphate; evidence: experimental, PMID 8375392, 31677193. Note: The presence of PLP as a prosthetic group appears to be inferred by similarity.
3. a [glycine-cleavage complex H protein] N6-aminomethyldihydrolipoyl-L-lysine + a tetrahydrofolate-glutamate <=> a [glycine-cleavage complex H protein] N6-dihydrolipoyl-L-lysine + a 5,10-methylene-tetrahydrofolate + ammonium (EC 2.1.2.10; GCVT-RXN)
   enzyme: aminomethyltransferase, encoded by gcvT (b2905); Km a [glycine-cleavage complex H protein] N6-dihydrolipoyl-L-lysine 0.42 µM, ammonium 70300 µM, a 5,10-methylene-tetrahydrofolate 67.7 µM; evidence: experimental, PMID 8375392, 10364177, 10491090

Genes (4): lpd, gcvP, gcvT, gcvH
